Ortholog: (R)-specific secondary-alkylsulfatase (type III)
KEGG ortholog K28678
Symbol: pisa1
EC: 3.1.6.19
